Reaction: ciprofloxacin (MNXM46876) [side 1] = ciprofloxacin (MNXM46876) [side 2]
Mass and charge balanced. Transport between compartments.
Compounds:
- ciprofloxacin (MNXM46876; chebi:100241), C17H18FN3O3, charge 0, SMILES O=C(O)C1=CN(C2CC2)C2=CC(N3CCNCC3)=C(F)C=C2C1=O

The same reaction in each source database:
- ModelSEED: Ciprofloxacin [outside] = Ciprofloxacin [inside]

Names: ciprofloxacin diffusion; CPFXNt2

Source identifiers: ModelSEED rxn30471
MetaNetX MNXR179224
